1-Indolizidinone
KEGG compound C16697
Also called: 1-Ketooctahydroindolizine

## Properties
* Formula: C8H13NO
* Exact mass: 139.0997
* Mol weight: 139.19

## Reactions
* L-Pipecolate <=> 1-Indolizidinone (R08415)
* 1-Indolizidinone <=> Swainsonine (R08416)
* 1-Indolizidinone <=> Slaframine (R08417)

## Pathways
* Tropane, piperidine and pyridine alkaloid biosynthesis (map00960)
* Biosynthesis of alkaloids derived from ornithine, lysine and nicotinic acid (map01064)
* Biosynthesis of secondary metabolites (map01110)

## Cross-references
* PubChem: 51091019
* ChEBI: 80665
* NIKKAJI: J2.783.733F
